MNXR171230: reaction in the MetaNetX namespace

Reaction: propanoate (MNXM1094052) + H(+) (MNXM1) + H2O2 (MNXM732620) = O2 (MNXM735438) + propanal (MNXM821) + H2O (WATER)
Mass and charge balanced.

The same reaction in each source database:
- Rhea 59000: propanal + O2 + H2O = propanoate + H2O2 + H(+)
